(Glc)1 (*)1 (Cer)1
KEGG glycan G10544

## Properties
Composition: (Glc)1 (*)1 (Cer)1

## Comment
Same as: C03956

## Cross-references
GlyTouCan: G25153NG
